# 2-hexynyl-NECA
Type: synthetic organic

Targets:
A1 receptor [ADORA1] (agonist, full agonist; pKi 7.2; human; PMID 12109910)
A2A receptor [ADORA2A] (agonist, full agonist; pKi 8.2-8.3; human; PMID 12109910, 9920286, 9179373)
A2B receptor [ADORA2B] (agonist, full agonist; pKi 6.6; human; PMID 16219300)
A3 receptor [ADORA3] (agonist, full agonist; pKi 8.6; human; PMID 12109910)